CSTF2T (cleavage stimulation factor, 3 pre-RNA, subunit 2, 64kDa, tau variant)
Signalling relations curated in SPIKE. Organism: Homo sapiens.

Upstream: ATM regulates (effect not stated) CSTF2T by phosphorylation [Matsuoka 2007, PMID 17525332]
Interacts with: UBQLN1 (IP) [PMID 16189514, 16713569]; SFPQ (IP) [PMID 16713569]; UBQLN4 (IP) [PMID 16713569]